Long-Distance Retinoid Signaling in the Zebra Finch Brain
Long-Distance Retinoid Signaling in the Zebra Finch Brain. Tina C. Roeske, et al. PLoS One. 2014;9(11):e111722. PMC4230966, F2

ATRA is synthesized from retinol (Vitamin A) in a two-step oxidation process which takes place in the cytoplasm. To induce transcription, retinoic acid receptors (RARs) need to be activated by ATRA binding, and both RARs and retinoid X receptors (RXRs) need to bind retinoic acid response elements (RAREs) in the vicinity of target genes. Several CYP26 isoforms are responsible for ATRA degradation. Due to its small size and hydro- and lipophilic properties, ATRA is able to cross cell membranes and thus act in other cells.
